Pathway figure: Crosstalk between Mycobacterium tuberculosis and the host cell
Paper: Crosstalk between Mycobacterium tuberculosis and the host cell. Bappaditya Dey, et al. Semin Immunol. ;26(6):486-496. PMC4250340, F1

Caption: Macrophages produce intracellular cAMP through G-protein-coupled receptor (GPCR)-adenylate cyclases (ACs). Increased cAMP stimulates protein kinase A (PKA) leading to the phosphorylation of cAMP response-element-binding protein (CREB), and subsequent transcriptional changes including modulation of cytokine expression. M. tuberculosis secretes cAMP directly into host macrophages leading to increased intracellular cAMP levels following infection. The M. tuberculosis infection-induced cAMP burst activates the PKA–CREB pathway leading to production of TNF-α, one of the key cytokines for TB granuloma formation. P = phosphate, TNF-a = tumor necrosis factor-a, CBP = CREB-binding protein, ERK1/2 = extracellular-signal-regulated kinase-1/2, p38 = p38 mitogen-activated protein (MAP) kinase.
